Syntaxin-1A (gene STX1A, UniProt O35526, HMDBP14643); also called Neuron-specific antigen HPC-1

Organism: Mus musculus
Specific function: Plays an essential role in hormone and neurotransmitter calcium-dependent exocytosis and endocytosis (PubMed:17502420, PubMed:28596237, PubMed:28031464). Part of the SNARE (Soluble NSF Attachment Receptor) complex composed of SNAP25, STX1A and VAMP2 which mediates the fusion of synaptic vesicles with the presynaptic plasma membrane. STX1A and SNAP25 are localized on the plasma membrane while VAMP2 resides in synaptic vesicles. The pairing of the three SNAREs from the N-terminal SNARE motifs to the C-terminal anchors leads to the formation of the SNARE complex, which brings membranes into close proximity and results in final fusion. Participates in the calcium-dependent regulation of acrosomal exocytosis in sperm (PubMed:12101244). Plays also an important role in the exocytosis of hormones such as insulin or glucagon-like peptide 1 (GLP-1) (PubMed:17502420, PubMed:28596237, PubMed:28031464).
Domains: SNARE (PF05739), Syntaxin (PF00804)

Pathways
Amphetamine addiction (map05031); Huntington disease (map05016); Insulin secretion (map04911); Pathways of neurodegeneration - multiple diseases (map05022); SNARE interactions in vesicular transport (map04130); Synaptic vesicle cycle (map04721)

Gene Ontology
Biological process: response to gravity; protein localization to membrane; positive regulation of calcium ion-dependent exocytosis; vesicle docking; insulin secretion; synaptic vesicle fusion to presynaptic active zone membrane; protein sumoylation; positive regulation of neurotransmitter secretion; vesicle fusion; exocytosis; regulation of exocytosis; intracellular protein transport; calcium ion-dependent exocytosis; positive regulation of excitatory postsynaptic membrane potential; synaptic vesicle endocytosis; positive regulation of exocytosis; modulation of excitatory postsynaptic potential; synaptic vesicle exocytosis; synaptic vesicle docking; SNARE complex assembly; secretion by cell; regulation of synaptic vesicle priming; regulated exocytosis; positive regulation of norepinephrine secretion; positive regulation of catecholamine secretion; hormone secretion
Cellular component: presynaptic active zone membrane; SNARE complex; synaptobrevin 2-SNAP-25-syntaxin-1a-complexin II complex; synaptobrevin 2-SNAP-25-syntaxin-1a-complexin I complex; synaptobrevin 2-SNAP-25-syntaxin-1a complex; intracellular organelle; integral component of presynaptic membrane; voltage-gated potassium channel complex; integral component of synaptic vesicle membrane; integral to membrane; secretory granule; glutamatergic synapse; neuron projection; nuclear membrane; presynaptic membrane; integral to plasma membrane; synaptic vesicle; synaptic vesicle membrane; axon; membrane; postsynaptic density; acrosomal vesicle; actomyosin; endomembrane system; plasma membrane; protein-containing complex
Molecular function: identical protein binding; myosin head/neck binding; myosin binding; calcium-dependent protein binding; chloride channel inhibitor activity; protein-macromolecule adaptor activity; ATP-dependent protein binding; SNARE binding; SNAP receptor activity; protein N-terminus binding; protein domain specific binding; calcium channel inhibitor activity; kinase binding; ion channel binding; protein-containing complex binding

References
PMID 21183079, PMID 12101244, PMID 15774481, PMID 17055430, PMID 16452087, PMID 18760330, PMID 19196426, PMID 21998599, PMID 23341457, PMID 28596237, PMID 28031464, PMID 29056747